Kinase: Ntrk2 (neurotrophic receptor tyrosine kinase 2)
Species: Rattus norvegicus
Database: PhosphoSitePlus kinase-substrate dataset
Notation: residue and position, then seven residues on each side, with modifiable residues in lower case

Substrates (3):
- Ncam1 (neural cell adhesion molecule 1): Y744 VVMDITCyFLNKCGL (in vivo)
- Ntrk2 (neurotrophic receptor tyrosine kinase 2): Y706 DVyStDyyRVGGHTM in PK_Tyr_Ser-Thr (in vivo and in vitro); Y701 FGMSRDVyStDyyRV in PK_Tyr_Ser-Thr (in vivo and in vitro); Y816 LAkAsPVyLDILG__ (in vivo); Y705 RDVyStDyyRVGGHT in PK_Tyr_Ser-Thr (in vivo and in vitro); Y515 PVIENPQyFGITNSQ (in vivo and in vitro)
- Plcg1 (phospholipase C, gamma 1): Y1253 EGsFEARyQQPFEDF (in vivo); Y783 EGRNPGFyVEANPMP (in vivo)
